MNXR201017: reaction in the MetaNetX namespace

Reaction: UDP (MNXM1102128) + 3-O-{beta-D-galactosyl-(1->3)-[beta-D-galactosyl-(1->4)-6-O-sulfo-N-acetyl-beta-D-glucosaminyl-(1->6)]-N-acetyl-alpha-D-galactosaminyl}-L-seryl-[protein] (MNXM1563257) = UDP-alpha-D-galactose (MNXM1104754) + 3-O-{beta-D-galactosyl-(1->3)-[6-O-sulfo-N-acetyl-beta-D-glucosaminyl-(1->6)]-N-acetyl-alpha-D-galactosaminyl}-L-seryl-[protein] (MNXM1563247)
Not balanced or not checked.

The same reaction in each source database:
- Rhea 67948: 3-O-{beta-D-galactosyl-(1->3)-[6-O-sulfo-N-acetyl-beta-D-glucosaminyl-(1->6)]-N-acetyl-alpha-D-galactosaminyl}-L-seryl-[protein] + UDP-alpha-D-galactose = 3-O-{beta-D-galactosyl-(1->3)-[beta-D-galactosyl-(1->4)-6-O-sulfo-N-acetyl-beta-D-glucosaminyl-(1->6)]-N-acetyl-alpha-D-galactosaminyl}-L-seryl-[protein] + UDP + H(+)
